MNXR163662: (+)-germacrene-A,[reduced NADPH---hemoprotein reductase]:oxygen oxidoreductase (12-hydroxylating)

Reaction: (+)-(R)-germacrene A (MNXM1363795) + 3 [Reduced NADPH---hemoprotein reductase] (MNXM728239) + 3 O2 (MNXM735438) = germacra-1(10),4,11(13)-trien-12-oate (MNXM1830) + 3 [Oxidized NADPH---hemoprotein reductase] (MNXM729103) + 4 H2O (WATER)
Not balanced or not checked.
Compounds:
- (+)-(R)-germacrene A (MNXM1363795; chebi:41595), C15H24, charge 0, SMILES C=C(C)[C@H]1C/C=C(\C)CC/C=C(\C)CC1
- [Reduced NADPH---hemoprotein reductase] (MNXM728239; keggC:C03024)
- O2 (MNXM735438; chebi:15379), O2, charge 0, SMILES O=O
- germacra-1(10),4,11(13)-trien-12-oate (MNXM1830; chebi:61301), C15H21O2, charge -1, SMILES C=C(C(=O)[O-])[C@H]1C/C=C(\C)CC/C=C(\C)CC1
- [Oxidized NADPH---hemoprotein reductase] (MNXM729103; keggC:C03161)
- H2O (WATER; mnx:WATER), H2O, charge 0, SMILES [H]O[H]
EC numbers: 1.14.14.95 (germacrene A hydroxylase)

The same reaction in each source database:
- KEGG R12128 ((+)-germacrene-A,[reduced NADPH---hemoprotein reductase]:oxygen oxidoreductase (12-hydroxylating)): (+)-Germacrene A + 3 [Reduced NADPH---hemoprotein reductase] + 3 Oxygen <=> Germacrene A acid + 3 [Oxidized NADPH---hemoprotein reductase] + 4 H2O
